MNXR174546: Mg2+-ATPase

Reaction: H(+) (MNXM1) [side 1] + ADP (MNXM40333) [side 1] + 1-(9Z-octadecaenoyl)-2-(9Z,12Z,15Z-octadecatrienoyl)-sn-glycero-3-phosphocholine (MNXM9560) [side 2] + phosphate (MNXM9) [side 1] = ATP (MNXM3) [side 1] + 1-(9Z-octadecaenoyl)-2-(9Z,12Z,15Z-octadecatrienoyl)-sn-glycero-3-phosphocholine (MNXM9560) [side 1] + H2O (WATER) [side 1]
Mass and charge balanced. Transport between compartments.
EC numbers: 3.6.3.1 (Transferred entry: 7.6.2.1)

The same reaction in each source database:
- ModelSEED rxn18219 (Mg2+-ATPase; 3.6.3.1-RXN.ce.metaexp.CPD-8092_CPD-8092; ATP phosphohydrolase (phospholipid-flipping); aminophospholipid-transporting ATPase; flippase; phospholipid-translocating ATPase): H2O [inside] + ATP [inside] + 1-(9Z-octadecenoyl)-2-(9Z,12Z,15Z-octadecatrienoyl)-sn-glycero-3-phosphocholine [inside] = ADP [inside] + Phosphate [inside] + H+ [inside] + 1-(9Z-octadecenoyl)-2-(9Z,12Z,15Z-octadecatrienoyl)-sn-glycero-3-phosphocholine [outside]
